Possible Homo sapiens genes, matched automatically to the figure's text: BCL2, BOK, BAX
Possible Mus musculus genes, matched automatically to the figure's text: Fasl, Bcl2, Bok, Bax

Caption: The role of anti-apoptosis of families of HSPs. Most of them function as the inhibitor of the crucial molecule in the apoptosis pathway such as JNK, BAK, Cyto C, caspase-3 and et al. Meanwhile, Hsp27 and Hsp90 can also promote function of AKT to maintain the cell survival.
Paper: Are heat shock proteins therapeutic target for Parkinson's disease?. Guang-Rui Luo, et al. Int J Biol Sci. 2007;3(1):20-26. PMC1622889, F1
Pathway figure: Anti-apoptosis of families of HSPs
